A drug group

Class
Gastrointestinal agent
DG01489  5-HT3-receptor antagonist
DG01762  Antiemetic
Metabolizing enzyme substrate
DG01892  CYP1A2 substrate
DG01644  CYP2D6 substrate
DG01633  CYP3A/CYP3A4 substrate
DG02913  CYP3A4 substrate

This drug group is Ondansetron.
KEGG drug group DG00060

Members
D00456  Ondansetron (JAN/USP/INN)  <US>
D00678  Ondansetron hydrochloride hydrate (JAN/USP)  <JP/US>

Comment
ATC code: A04AA01
